Organism: Rattus norvegicus
Source: CORUM
Cell line: embryonic rat brain
Purification: anti bait coimmunoprecipitation
Reference: PMID 10947987

Subunits (2):
- Arhgef4 (Rho guanine nucleotide exchange factor 4): Protein Arhgef4
- Apc (APC regulator of WNT signaling pathway): Adenomatous polyposis coli protein

Complex: APC-Asef complex
The results show that the armadillo repeat domain of APC interacts with a Rac-specific GEF (guanine nucleotide exchange factor), Asef, and activates its activity.
Synonyms: APC-Arhgef4 complex
Functions: regulation of guanyl-nucleotide exchange factor activity
